Protoporphyrin-IX biosynthesis in Actinobacillus succinogenes (strain ATCC 55618 / DSM 22257 / CCUG 43843 / 130Z)

Class: Porphyrin-containing compound metabolism

Sub-pathway: 5-aminolevulinate from L-glutamyl-tRNA(Glu)
Step 1 of 2: Glutamyl-tRNA reductase, gene hemA (Asuc_1116), UniProt A6VND5, EC 1.2.1.70
  (S)-4-amino-5-oxopentanoate + tRNA(Glu) + NADP(+) = L-glutamyl-tRNA(Glu) + NADPH + H(+) [RHEA:12344]
  Evidence for the pathway: by sequence model
Step 2 of 2: Glutamate-1-semialdehyde 2,1-aminomutase, gene hemL (Asuc_1761), UniProt A6VQ66, EC 5.4.3.8
  (S)-4-amino-5-oxopentanoate = 5-aminolevulinate [RHEA:14265]
  Cofactors: pyridoxal 5'-phosphate
  Location: Cytoplasm
  Evidence for the pathway: by sequence model

Sub-pathway: coproporphyrinogen-III from 5-aminolevulinate
Step 2 of 4: Porphobilinogen deaminase, gene hemC (Asuc_0356), UniProt A6VL87, EC 2.5.1.61
  4 porphobilinogen + H2O = hydroxymethylbilane + 4 NH4(+) [RHEA:13185]
  Cofactors: dipyrromethane
  Function: Tetrapolymerization of the monopyrrole PBG into the hydroxymethylbilane pre-uroporphyrinogen in several discrete steps.
  Evidence for the pathway: by sequence model
Step 4 of 4: Uroporphyrinogen decarboxylase, gene hemE (Asuc_1982), UniProt A6VQT2, EC 4.1.1.37
  uroporphyrinogen III + 4 H(+) = coproporphyrinogen III + 4 CO2 [RHEA:19865]
  Location: Cytoplasm
  Function: Catalyzes the decarboxylation of four acetate groups of uroporphyrinogen-III to yield coproporphyrinogen-III.
  Evidence for the pathway: by sequence model
